Schematic model of LOXL2 promoting lymphangiogenesis and lymph node metastasis
Lysyl Oxidase-Like Protein 2 Promotes Tumor Lymphangiogenesis and Lymph Node Metastasis in Breast Cancer. Chunying Wang, et al. Neoplasia. 2019 Apr;21(4):413-427. PMC6439287, Figure 8

Schematic model of LOXL2 promoting lymphangiogenesis and lymph node metastasis. In tumor microenvironment, LOXL2 induces lymphangiogenesis directly and indirectly. 1) Tumor-derived LOXL2 induces LECs invasion and tube formation directly via activation of the Akt and Erk signaling pathways; Further, LOXL2 increases VEGFR3 expression through enhancing the pAKT-Snail pathway. 2) In addition, tumor-derived LOXL2 actives tumor stroma fibroblasts to secrete VEGF-C and SDF-1α through enhancing HIF-1α expression, then these factors assist lymphangiogenesis in primary tumors. ECM: extracellular matrix. The design of this schematic model refers to several articles , .
